Reaction: tetraphosphate (MNXM169225) + NAD(+) (MNXM8) = 2 H(+) (MNXM1) + triphosphate (MNXM332) + NADP(+) (MNXM5)
Mass and charge balanced.

The same reaction in each source database:
- SABIO-RK: NAD+ + Tetrapolyphosphate = NADP+ + Triphosphate

Names: NAD(+) kinase
EC numbers: 2.7.1.23 (NAD(+) kinase)
Source identifiers: SABIO-RK 15521
MetaNetX MNXR194955
